Organism: Homo sapiens

Regulation collected from pathway and interaction resources:
1. MAF (Transcription factor Maf) induces transcription of [this gene product] [DoRothEA-A, NFIRegulomeDB, PAZAR, DoRothEA confidence A; PMID 1328867]
2. Binding partners, no direction known: B4GALT1 [HINT, HPRD; PMID 11947697]; [this gene product] [HINT, HPRD; PMID 10037730, 23155056]

Intercellular roles and location: ecm, extracellular, intracellular, secreted

Target: LALBA
Identifier: P00709
Protein name: Alpha-lactalbumin